Relations of Homo sapiens PDE2A in KEGG, through Pathway Commons
Pathway Commons derived these pairs by rule from the database's reactions. Any PMIDs belong to those reactions, and may not test the pair.

PDE2A catalyses a step that precedes the step catalysed by ACSL4; ACSM5; ACSS2; ADPGK; ASNS; ASS1; CARNS1; FBP1; HLCS; LIPT1; NADSYN1; PPCS; SEPHS1; SLC27A5.